Subunit: USP11
Organism: Homo sapiens

Complexes listed under this subunit:
1. USP11 x2 [PDB; PDB:4mel, PDB:5ok6]